# Seven TM - Other
Organism: Homo sapiens
Source: HPMR, subclass

Members (17):
ADIPOR1, ADIPOR2, GPR107, GPR108, GPR137B, GPR137C, GPR155, GPR75, GPR89A, PAQR3, PAQR5, PAQR6, PAQR7, PAQR9, TM7SF3, TMEM181, WLS